Relations of Homo sapiens OXCT2 in Recon X, through Pathway Commons
The pairs below are inferred automatically from reactions and complexes. Any citations are for those, not for the pair itself.

OXCT2 catalyses a step that follows the step catalysed by ACAT1 [PMID 10964512, 11756565]; DLD [PMID 1542694, 8076640, 8751852, 10964512, 11756565, 30929736 and 1 more]; DLST [PMID 1542694, 8076640, 8751852, 10964512, 11756565, 30929736 and 1 more]; ENTPD1 [PMID 7592562, 10964512, 11756565]; ENTPD3 [PMID 7592562, 10964512, 11756565]; ENTPD8 [PMID 7592562, 10964512, 11756565]; FASN [PMID 4424886, 4441366, 5099217, 8329439, 10585886, 10964512 and 4 more]; FDFT1 [PMID 656447, 3190233, 7616245, 7814412, 10964512, 11756565]; GMPS [PMID 4073493, 10964512, 11756565]; HADH [PMID 10964512, 11756565, 17143551, 17143552]; HADHB [PMID 10964512, 11756565, 17143551, 17143552]; HMGCL [PMID 8440722, 8751852, 10964512, 11129331, 11756565]; HSD17B10 [PMID 10964512, 11756565, 17143551, 17143552]; LDHA [PMID 4066712, 7814412, 10964512, 11756565]; LDHAL6B [PMID 4066712, 7814412, 10964512, 11756565]; LDHB [PMID 4066712, 7814412, 10964512, 11756565]; MMUT [PMID 1346616, 2567699, 8751852, 8990001, 10964512, 11756565 and 6 more]; OGDH [PMID 1542694, 8076640, 8751852, 10964512, 11756565, 30929736 and 1 more]; PDHX [PMID 1542694, 10964512, 11756565]; SCD [PMID 8076640, 9620315, 10964512, 11756565]; SCD5 [PMID 8076640, 9620315, 10964512, 11756565]; SDHA [PMID 6945861, 10964512, 11756565]; SDHB [PMID 6945861, 10964512, 11756565]; SDHC [PMID 6945861, 10964512, 11756565]; SDHD [PMID 6945861, 10964512, 11756565].
OXCT2 catalyses a step that follows the step catalysed by SLC25A10 [PMID 10964512, 11756565, 14598172]; SUCLA2 [PMID 9765291, 10964512, 11756565]; SUCLG1 [PMID 9765291, 10964512, 11756565]; SUCLG2 [PMID 9765291, 10964512, 11756565]; UROD [PMID 4424886, 4441366, 5099217, 8329439, 10585886, 10964512 and 2 more].
OXCT2 catalyses a step that precedes the step catalysed by ABCD1 [PMID 10964512, 11756565, 14598172]; ACAT1 [PMID 3709573, 8751852, 10964512, 11756565]; ALAS1 [PMID 2263504, 10964512, 11756565]; ALAS2 [PMID 2263504, 10964512, 11756565]; ENTPD1 [PMID 7592562, 10964512, 11756565]; ENTPD3 [PMID 7592562, 10964512, 11756565]; ENTPD8 [PMID 7592562, 10964512, 11756565]; FASN [PMID 4424886, 4441366, 5099217, 8329439, 10585886, 10964512 and 4 more]; FDFT1 [PMID 656447, 3190233, 7616245, 7814412, 10964512, 11756565]; GCAT [PMID 2263504, 10964512, 11756565]; GMPS [PMID 4073493, 10964512, 11756565]; HADH [PMID 10964512, 11756565, 17143551, 17143552]; HADHB [PMID 10964512, 11756565, 17143551, 17143552]; HMGCS2 [PMID 7893153, 8751852, 10964512, 11479731, 11756565]; HSD17B10 [PMID 10964512, 11756565, 17143551, 17143552]; LDHA [PMID 4066712, 7814412, 10964512, 11756565]; LDHAL6B [PMID 4066712, 7814412, 10964512, 11756565]; LDHB [PMID 4066712, 7814412, 10964512, 11756565]; MMUT [PMID 8990001, 10964512, 11756565]; SCD [PMID 8076640, 9620315, 10964512, 11756565]; SCD5 [PMID 8076640, 9620315, 10964512, 11756565]; SDHA [PMID 6945861, 8682198, 8751852, 10964512, 11756565, 14249115 and 11 more]; SDHB [PMID 6945861, 8682198, 8751852, 10964512, 11756565, 14249115 and 11 more]; SDHC [PMID 6945861, 8682198, 8751852, 10964512, 11756565, 14249115 and 11 more]; SDHD [PMID 6945861, 8682198, 8751852, 10964512, 11756565, 14249115 and 11 more].
OXCT2 catalyses a step that precedes the step catalysed by SLC25A10 [PMID 10964512, 11756565, 14598172]; SUCLA2 [PMID 9765291, 10964512, 11756565]; SUCLG1 [PMID 9765291, 10964512, 11756565]; SUCLG2 [PMID 9765291, 10964512, 11756565]; UROD [PMID 4424886, 4441366, 5099217, 8329439, 10585886, 10964512 and 2 more].
OXCT2 controls consumption of acetoacetate [PMID 10964512, 11756565]; acetoacetyl-CoA(4-) [PMID 10964512, 11756565]; succinate(2-) [PMID 10964512, 11756565]; succinyl-CoA(5-) [PMID 8751852, 10964512, 11756565].
OXCT2 controls production of acetoacetate [PMID 10964512, 11756565]; acetoacetyl-CoA(4-) [PMID 8751852, 10964512, 11756565]; succinate(2-) [PMID 8751852, 10964512, 11756565]; succinyl-CoA(5-) [PMID 10964512, 11756565].